daidzin
Mus musculus, Comparative Toxicogenomics Database, MeSH C013908

Interactions in context:
- daidzin inhibits the reaction [Pentylenetetrazole results in decreased expression of BDNF protein] (PMID 32450180)
- daidzin inhibits the reaction [Pentylenetetrazole results in decreased activity of CAT protein] (PMID 32450180)
- daidzin inhibits the reaction [Pentylenetetrazole results in decreased expression of HMOX1 protein] (PMID 32450180)
- daidzin inhibits the reaction [Pentylenetetrazole results in increased expression of VEGFA protein] (PMID 32450180)

Effects on cell and tissue processes:
- daidzin inhibits the reaction [Pentylenetetrazole results in increased cellular response to DNA damage stimulus], in Hippocampus, Neurons (PMID 32450180)
- daidzin inhibits the reaction [Pentylenetetrazole results in increased cellular response to DNA damage stimulus], in Prefrontal Cortex, Neurons (PMID 32450180)
- daidzin inhibits the reaction [Pentylenetetrazole results in increased cellular response to DNA damage stimulus], in Thalamus, Neurons (PMID 32450180)
- daidzin inhibits the reaction [[Pentylenetetrazole affects establishment of blood-brain barrier] which results in increased uptake of Evans Blue], in Brain (PMID 32450180)
- daidzin inhibits the reaction [[Pentylenetetrazole affects lipid catabolic process] which results in increased abundance of Malondialdehyde], in Prefrontal Cortex (PMID 32450180)
- daidzin inhibits the reaction [[Pentylenetetrazole affects lipid catabolic process] which results in increased abundance of Malondialdehyde], in Hippocampus (PMID 32450180)
- daidzin inhibits the reaction [[Pentylenetetrazole affects lipid catabolic process] which results in increased abundance of Malondialdehyde], in Thalamus (PMID 32450180)
- daidzin inhibits the reaction [[Pentylenetetrazole affects nitric oxide metabolic process] which results in increased abundance of Nitric Oxide], in Prefrontal Cortex (PMID 32450180)
- daidzin inhibits the reaction [[Pentylenetetrazole affects nitric oxide metabolic process] which results in increased abundance of Nitric Oxide], in Hippocampus (PMID 32450180)
- daidzin inhibits the reaction [[Pentylenetetrazole affects nitric oxide metabolic process] which results in increased abundance of Nitric Oxide], in Thalamus (PMID 32450180)
- daidzin inhibits the reaction [Pentylenetetrazole affects protein folding], in Brain (PMID 32450180)
